MNXR201561: reaction in the MetaNetX namespace

Reaction: taurolithocholate 3-sulfate [side 1] + 2 Na(+) [side 1] = taurolithocholate 3-sulfate [side 2] + 2 Na(+) [side 2]
Mass and charge balanced. Transport between compartments.
Compounds:
- taurolithocholate 3-sulfate (MNXM1950; chebi:58301), C26H43NO8S2, charge -2, SMILES C[C@H](CCC(=O)NCCS(=O)(=O)[O-])[C@H]1CC[C@H]2[C@@H]3CC[C@@H]4C[C@H](OS(=O)(=O)[O-])CC[C@]4(C)[C@H]3CC[C@]12C
- Na(+) (MNXM27; chebi:29101), Na, charge 1, SMILES [Na+]

The same reaction in each source database:
- Rhea 71275: taurolithocholate 3-sulfate(out) + 2 Na(+)(out) = taurolithocholate 3-sulfate(in) + 2 Na(+)(in)
